Ligand: CCL5
Organism: Homo sapiens
Protein name: C-C motif chemokine 5

Receptors in cell-cell communication lists:
- CCR1 (C-C chemokine receptor type 1): listed by Baccin 2019 (via LIANA), CellCall (via LIANA), CellChatDB (via LIANA), CellChatDB v2, CellPhoneDB (via LIANA), CellPhoneDB v5, CellTalkDB, Cellinker (via LIANA), ConnectomeDB2025, Guide to Pharmacology (via LIANA), ICELLNET (via LIANA), ICELLNET v2, Kirouac 2010 (via LIANA), LIANA consensus, LRdb, NicheNet v1, NicheNet v2, OmniPath ligrecextra, Pavlicev 2017, Qiao 2014, Ramilowski 2015, connectomeDB2020, iTALK; CCL signalling; secreted signaling; KEGG: hsa04060; Signaling by Chemokines; ligand-receptor; Chemokine: CC; secreted ligand; literature supported; stimulation; cytokine; PMID 24218476, 22633458, 10699158, 9624164, 8530354, 9289016, 11116158, 14637022, 12270118, 7545673, 10734056, 7622448, 9115216, 9336350, 10910894, 11449371
- CCR3 (C-C chemokine receptor type 3): listed by Baccin 2019 (via LIANA), CellCall (via LIANA), CellChatDB (via LIANA), CellChatDB v2, CellPhoneDB (via LIANA), CellPhoneDB v5, CellTalkDB, Cellinker (via LIANA), ConnectomeDB2025, Guide to Pharmacology (via LIANA), HPMR (via LIANA), ICELLNET (via LIANA), ICELLNET v2, LIANA consensus, LRdb, NicheNet v1, NicheNet v2, OmniPath ligrecextra, Pavlicev 2017, Qiao 2014, Ramilowski 2015, connectomeDB2020, iTALK; CCL signalling; secreted signaling; KEGG: hsa04060; Signaling by Chemokines; ligand-receptor; Chemokine: CC; secreted ligand; literature supported; stimulation; cytokine; PMID 24218476, 22633458, 10699158, 8642344, 9289016, 10733106, 10734056, 7622448, 11449371
- CCR5 (C-C chemokine receptor type 5): listed by Baccin 2019 (via LIANA), CellCall (via LIANA), CellChatDB (via LIANA), CellChatDB v2, CellPhoneDB (via LIANA), CellPhoneDB v5, CellTalkDB, Cellinker (via LIANA), ConnectomeDB2025, Guide to Pharmacology (via LIANA), ICELLNET (via LIANA), ICELLNET v2, LIANA consensus, LRdb, NicheNet v1, NicheNet v2, OmniPath ligrecextra, Pavlicev 2017, Qiao 2014, Ramilowski 2015, connectomeDB2020, iTALK; CCL signalling; secreted signaling; KEGG: hsa04060; Signaling by Chemokines; ligand-receptor; Chemokine: CC; secreted ligand; literature supported; stimulation; cytokine; PMID 24218476, 22633458, 10699158, 12964882, 10318947, 16298345, 9790730, 9289016, 8663314, 11116158, 14637022, 10477718, 11700073, 10488147, 28381538, 25923671, 9207005, 9334377, 23480650, 34134983, 38339310, 29619777, 11449371, 12213786
- CCR4 (C-C chemokine receptor type 4): listed by Baccin 2019 (via LIANA), CellCall (via LIANA), CellChatDB (via LIANA), CellChatDB v2, CellPhoneDB (via LIANA), CellPhoneDB v5, CellTalkDB, Cellinker (via LIANA), ConnectomeDB2025, EMBRACE (via LIANA), ICELLNET v2, LIANA consensus, LRdb, NicheNet v1, NicheNet v2, OmniPath ligrecextra, Pavlicev 2017, Qiao 2014, Ramilowski 2015, connectomeDB2020, iTALK; CCL signalling; secreted signaling; KEGG: hsa04060; Signaling by Chemokines; ligand-receptor; Chemokine: CC; secreted ligand; literature supported; stimulation; cytokine; PMID 24218476, 12270118, 8573157
- ACKR2 (Atypical chemokine receptor 2): listed by CellChatDB (via LIANA), CellChatDB v2, CellPhoneDB (via LIANA), CellPhoneDB v5, CellTalkDB, Cellinker (via LIANA), ConnectomeDB2025, EMBRACE (via LIANA), ICELLNET (via LIANA), ICELLNET v2, LIANA consensus, LRdb, NicheNet v1, NicheNet v2, OmniPath ligrecextra, Pavlicev 2017, Ramilowski 2015, connectomeDB2020, iTALK; CCL signalling; secreted signaling; Signaling by Chemokines; ligand-receptor; Chemokine: CC; secreted ligand; literature supported; cytokine; PMID 26740381, 24218476, 22633458, 10699158, 9405404, 25297873, 16189514
- ACKR1 (Atypical chemokine receptor 1): listed by CellChatDB (via LIANA), CellChatDB v2, CellPhoneDB (via LIANA), CellPhoneDB v5, CellTalkDB, Cellinker (via LIANA), ConnectomeDB2025, ICELLNET (via LIANA), ICELLNET v2, LIANA consensus, LRdb, NicheNet v1, NicheNet v2, OmniPath ligrecextra, Pavlicev 2017, Qiao 2014, connectomeDB2020; CCL signalling; secreted signaling; Signaling by Chemokines; ligand-receptor; Chemokine: CC; secreted ligand; predicted; PMID 26740381, 24218476, 22633458, 10699158, 12081195, 17416748, 13679391, 15358176, 7592830, 8132497, 9195930
- GPR75 (Probable G protein-coupled receptor 75): listed by Baccin 2019 (via LIANA), CellPhoneDB (via LIANA), CellPhoneDB v5, CellTalkDB, Cellinker (via LIANA), ConnectomeDB2025, EMBRACE (via LIANA), Guide to Pharmacology (via LIANA), ICELLNET v2, LIANA consensus, LRdb, NicheNet v1, NicheNet v2, OmniPath ligrecextra, Ramilowski 2015, connectomeDB2020, iTALK; Signaling by Chemokines; ligand-receptor; secreted ligand; literature supported; stimulation; cytokine; PMID 29772059, 17001303
- CXCR3 (C-X-C chemokine receptor type 3): listed by Baccin 2019 (via LIANA), CellCall (via LIANA), CellTalkDB, Cellinker (via LIANA), EMBRACE (via LIANA), Guide to Pharmacology (via LIANA), LIANA consensus, LRdb, NicheNet v1, NicheNet v2, OmniPath ligrecextra, Qiao 2014, Ramilowski 2015, connectomeDB2020, iTALK; secreted ligand; literature supported; stimulation; cytokine; PMID 26198319, 32196115, 32103204, 9660793
- SDC4 (Syndecan-4): listed by Baccin 2019 (via LIANA), CellTalkDB, Cellinker (via LIANA), ConnectomeDB2025, EMBRACE (via LIANA), ICELLNET v2, LIANA consensus, LRdb, NicheNet v1, NicheNet v2, OmniPath ligrecextra, Qiao 2014, Ramilowski 2015, connectomeDB2020, iTALK; Cell adhesion; secreted ligand; literature supported; predicted; cytokine; PMID 14637022, 26198319, 32196115
- SDC1 (Syndecan-1): listed by Baccin 2019 (via LIANA), CellTalkDB, Cellinker (via LIANA), ConnectomeDB2025, EMBRACE (via LIANA), ICELLNET v2, LIANA consensus, LRdb, NicheNet v1, NicheNet v2, OmniPath ligrecextra, Ramilowski 2015, connectomeDB2020, iTALK; Cell adhesion; secreted ligand; literature supported; predicted; cytokine; PMID 14637022, 16189514, 8573157, 12270118
- ACKR4 (Atypical chemokine receptor 4): listed by CellPhoneDB (via LIANA), CellTalkDB, Cellinker (via LIANA), EMBRACE (via LIANA), LIANA consensus, LRdb, NicheNet v1, OmniPath ligrecextra, Ramilowski 2015, iTALK; literature supported; predicted; cytokine; PMID 21056554, 12885941, 9469451, 9405404, 16189514
- ADRA2A (Alpha-2A adrenergic receptor): listed by CellTalkDB, LIANA consensus, LRdb, NicheNet v1, OmniPath ligrecextra; predicted; PMID 32196115
- GRM7 (Metabotropic glutamate receptor 7): listed by CellTalkDB, LIANA consensus, LRdb, NicheNet v1, OmniPath ligrecextra; predicted; PMID 32196115
- MTNR1A (Melatonin receptor type 1A): listed by CellTalkDB, LIANA consensus, LRdb, NicheNet v1, OmniPath ligrecextra; predicted; PMID 32196115
- CCRL2 (C-C chemokine receptor-like 2): listed by CellTalkDB, ConnectomeDB2025, LIANA consensus, OmniPath ligrecextra; PMID 18397265, 21056554
- CXCR5 (C-X-C chemokine receptor type 5): listed by CellCall (via LIANA), NicheNet v1, Qiao 2014; predicted
- DPP4 (Dipeptidyl peptidase 4): listed by Cellinker (via LIANA), ConnectomeDB2025, LIANA consensus; PMID 9516414
- CCBP2: listed by Pavlicev 2017, Qiao 2014
- CCR10 (C-C chemokine receptor type 10): listed by ConnectomeDB2025, NicheNet v1; predicted; PMID 9364936
- DARC: listed by Ramilowski 2015, iTALK; literature supported; cytokine
- ACKR3 (Atypical chemokine receptor 3): listed by NicheNet v1; predicted
- ADORA1 (Adenosine receptor A1): listed by NicheNet v1; predicted
- ADORA3 (Adenosine receptor A3): listed by NicheNet v1; predicted
- ADRA2B (Alpha-2B adrenergic receptor): listed by NicheNet v1; predicted
- ADRA2C (Alpha-2C adrenergic receptor): listed by NicheNet v1; predicted
- AGTR2 (Type-2 angiotensin II receptor): listed by NicheNet v1; predicted
- APLNR (Apelin receptor): listed by NicheNet v1; predicted
- BDKRB1 (B1 bradykinin receptor): listed by NicheNet v1; predicted
- BDKRB2 (B2 bradykinin receptor): listed by NicheNet v1; predicted
- C3AR1 (C3a anaphylatoxin chemotactic receptor): listed by NicheNet v1; predicted
- C5AR1 (C5a anaphylatoxin chemotactic receptor 1): listed by NicheNet v1; predicted
- CASR (Extracellular calcium-sensing receptor): listed by NicheNet v1; predicted
- CCR2 (C-C chemokine receptor type 2): listed by NicheNet v1; predicted
- CCR6 (C-C chemokine receptor type 6): listed by NicheNet v1; predicted
- CCR7 (C-C chemokine receptor type 7): listed by NicheNet v1; predicted
- CCR8 (C-C chemokine receptor type 8): listed by NicheNet v1; predicted
- CCR9 (C-C chemokine receptor type 9): listed by NicheNet v1; predicted
- CDH1 (Cadherin-1): listed by NicheNet v1; predicted
- CHRM2 (Muscarinic acetylcholine receptor M2): listed by NicheNet v1; predicted
- CHRM4 (Muscarinic acetylcholine receptor M4): listed by NicheNet v1; predicted
- CNR1 (Cannabinoid receptor 1): listed by NicheNet v1; predicted
- CNR2 (Cannabinoid receptor 2): listed by NicheNet v1; predicted
- CXCR1 (C-X-C chemokine receptor type 1): listed by NicheNet v1; predicted
- CXCR2 (C-X-C chemokine receptor type 2): listed by NicheNet v1; predicted
- CXCR4 (C-X-C chemokine receptor type 4): listed by NicheNet v1; predicted
- CXCR6 (C-X-C chemokine receptor type 6): listed by NicheNet v1; predicted
- DRD2 (Dopamine receptor D2): listed by NicheNet v1; predicted
- DRD3 (Dopamine receptor D3): listed by NicheNet v1; predicted
- DRD4 (Dopamine receptor D4): listed by NicheNet v1; predicted
- FPR1 (N-formyl peptide receptor 1): listed by NicheNet v1; predicted
- FPR2 (N-formyl peptide receptor 2): listed by NicheNet v1; predicted
- FUZ (Protein fuzzy homolog): listed by Pavlicev 2017
- GABBR1 (Gamma-aminobutyric acid type B receptor subunit 1): listed by NicheNet v1; predicted
- GABBR2 (Gamma-aminobutyric acid type B receptor subunit 2): listed by NicheNet v1; predicted
- GALR1 (Galanin receptor type 1): listed by NicheNet v1; predicted
- GALR2 (Galanin receptor type 2): listed by NicheNet v1; predicted
- GALR3 (Galanin receptor type 3): listed by NicheNet v1; predicted
- GPER1 (G protein-coupled estrogen receptor 1): listed by NicheNet v1; predicted
- GPR17 (Uracil nucleotide/cysteinyl leukotriene receptor): listed by NicheNet v1; predicted
- GPR18 (N-arachidonyl glycine receptor): listed by NicheNet v1; predicted
- GPR55 (G protein-coupled receptor 55): listed by NicheNet v1; predicted
- GRM2 (Metabotropic glutamate receptor 2): listed by NicheNet v1; predicted
- GRM3 (Metabotropic glutamate receptor 3): listed by NicheNet v1; predicted
- GRM4 (Metabotropic glutamate receptor 4): listed by NicheNet v1; predicted
- GRM6 (Metabotropic glutamate receptor 6): listed by NicheNet v1; predicted
- GRM8 (Metabotropic glutamate receptor 8): listed by NicheNet v1; predicted
- HCAR1 (Hydroxycarboxylic acid receptor 1): listed by NicheNet v1; predicted
- HCAR2 (Hydroxycarboxylic acid receptor 2): listed by NicheNet v1; predicted
- HCAR3 (Hydroxycarboxylic acid receptor 3): listed by NicheNet v1; predicted
- HRH3 (Histamine H3 receptor): listed by NicheNet v1; predicted
- HRH4 (Histamine H4 receptor): listed by NicheNet v1; predicted
- HTR1A (5-hydroxytryptamine receptor 1A): listed by NicheNet v1; predicted
- HTR1B (5-hydroxytryptamine receptor 1B): listed by NicheNet v1; predicted
- HTR1D (5-hydroxytryptamine receptor 1D): listed by NicheNet v1; predicted
- HTR1F (5-hydroxytryptamine receptor 1F): listed by NicheNet v1; predicted
- HTR5A (5-hydroxytryptamine receptor 5A): listed by NicheNet v1; predicted
- LPAR1 (Lysophosphatidic acid receptor 1): listed by NicheNet v1; predicted
- LPAR2 (Lysophosphatidic acid receptor 2): listed by NicheNet v1; predicted
- LPAR3 (Lysophosphatidic acid receptor 3): listed by NicheNet v1; predicted
- LPAR5 (Lysophosphatidic acid receptor 5): listed by NicheNet v1; predicted
- MCHR1 (Melanin-concentrating hormone receptor 1): listed by NicheNet v1; predicted
- MTNR1B (Melatonin receptor type 1B): listed by NicheNet v1; predicted
- NA: listed by iTALK; cytokine
- NMUR1 (Neuromedin-U receptor 1): listed by NicheNet v1; predicted
- NMUR2 (Neuromedin-U receptor 2): listed by NicheNet v1; predicted
- NPBWR1 (Neuropeptides B/W receptor type 1): listed by NicheNet v1; predicted
- NPY1R (Neuropeptide Y receptor type 1): listed by NicheNet v1; predicted
- NPY2R (Neuropeptide Y receptor type 2): listed by NicheNet v1; predicted
- NPY4R (Neuropeptide Y receptor type 4): listed by NicheNet v1; predicted
- NPY5R (Neuropeptide Y receptor type 5): listed by NicheNet v1; predicted
- OPRD1 (Delta-type opioid receptor): listed by NicheNet v1; predicted
- OPRK1 (Kappa-type opioid receptor): listed by NicheNet v1; predicted
- OPRL1 (Nociceptin receptor): listed by NicheNet v1; predicted
- OPRM1 (Mu-type opioid receptor): listed by NicheNet v1; predicted
- OXGR1 (2-oxoglutarate receptor 1): listed by NicheNet v1; predicted
- P2RY12 (P2Y purinoceptor 12): listed by NicheNet v1; predicted
- P2RY13 (P2Y purinoceptor 13): listed by NicheNet v1; predicted
- P2RY14 (P2Y purinoceptor 14): listed by NicheNet v1; predicted
- P2RY4 (P2Y purinoceptor 4): listed by NicheNet v1; predicted
- PIGR (Polymeric immunoglobulin receptor): listed by NicheNet v1; predicted
- PTGDR2 (Prostaglandin D2 receptor 2): listed by NicheNet v1; predicted
- PTGER3 (Prostaglandin E2 receptor EP3 subtype): listed by NicheNet v1; predicted
- RXFP3 (Relaxin-3 receptor 1): listed by NicheNet v1; predicted
- RXFP4 (Relaxin-3 receptor 2): listed by NicheNet v1; predicted
- S1PR1 (Sphingosine 1-phosphate receptor 1): listed by NicheNet v1; predicted
- S1PR2 (Sphingosine 1-phosphate receptor 2): listed by NicheNet v1; predicted
- S1PR3 (Sphingosine 1-phosphate receptor 3): listed by NicheNet v1; predicted
- S1PR4 (Sphingosine 1-phosphate receptor 4): listed by NicheNet v1; predicted
- S1PR5 (Sphingosine 1-phosphate receptor 5): listed by NicheNet v1; predicted
- SSTR1 (Somatostatin receptor type 1): listed by NicheNet v1; predicted
- SSTR2 (Somatostatin receptor type 2): listed by NicheNet v1; predicted
- SSTR3 (Somatostatin receptor type 3): listed by NicheNet v1; predicted
- SSTR4 (Somatostatin receptor type 4): listed by NicheNet v1; predicted
- SSTR5 (Somatostatin receptor type 5): listed by NicheNet v1; predicted
- SUCNR1 (Succinate receptor 1): listed by NicheNet v1; predicted
- TAS2R1 (Taste receptor type 2 member 1): listed by NicheNet v1; predicted
- TAS2R10 (Taste receptor type 2 member 10): listed by NicheNet v1; predicted
- TAS2R13 (Taste receptor type 2 member 13): listed by NicheNet v1; predicted
- TAS2R14 (Taste receptor type 2 member 14): listed by NicheNet v1; predicted
- TAS2R16 (Taste receptor type 2 member 16): listed by NicheNet v1; predicted
- TAS2R3 (Taste receptor type 2 member 3): listed by NicheNet v1; predicted
- TAS2R31 (Taste receptor type 2 member 31): listed by NicheNet v1; predicted
- TAS2R38 (Taste receptor type 2 member 38): listed by NicheNet v1; predicted
- TAS2R39 (Taste receptor type 2 member 39): listed by NicheNet v1; predicted
- TAS2R4 (Taste receptor type 2 member 4): listed by NicheNet v1; predicted
- TAS2R40 (Taste receptor type 2 member 40): listed by NicheNet v1; predicted
- TAS2R41 (Taste receptor type 2 member 41): listed by NicheNet v1; predicted
- TAS2R46 (Taste receptor type 2 member 46): listed by NicheNet v1; predicted
- TAS2R60 (Taste receptor type 2 member 60): listed by NicheNet v1; predicted
- TAS2R7 (Taste receptor type 2 member 7): listed by NicheNet v1; predicted